MNXR96924: Chondroitin sulfate D proteoglycan protease, lysosome (endosome)

Reaction: Chondroitin sulfate D (GlcNAc6S-GlcA2S) proteoglycan (MNXM7174) + H2O (WATER) = Protein serine (MNXM728739) + Chondroitin sulfate D (GlcNAc6S-GlcA2S), free chain (MNXM8409)
Not balanced or not checked.
Compounds:
- Chondroitin sulfate D (GlcNAc6S-GlcA2S) proteoglycan (MNXM7174; biggM:cspg_d)
- H2O (WATER; mnx:WATER), H2O, charge 0, SMILES [H]O[H]
- Protein serine (MNXM728739; chebi:8572), C4H6N2O3*2, charge 0, SMILES [*]NC(=O)[C@H](CO)NC([*])=O
- Chondroitin sulfate D (GlcNAc6S-GlcA2S), free chain (MNXM8409; biggM:cs_d)

The same reaction in each source database:
- BiGG CSDPASEly (Chondroitin sulfate D proteoglycan protease, lysosome (endosome)): Protein-linked serine residue (glycosaminoglycan attachment site) + Chondroitin sulfate D (GlcNAc6S-GlcA2S), free chain = Chondroitin sulfate D (GlcNAc6S-GlcA2S) proteoglycan + H2O H2O
